CTPS1 inhibits antiviral interferon induction by deamidating IRF3 (Human).
GO-CAM causal activity model. Organism: Homo sapiens.

Steps, upstream to downstream:
1. protein serine/threonine kinase activity, enabled by GSK3B [GO_REF:0000024]
   input: CTPS1 [GO_REF:0000024]
   part of: positive regulation of type I interferon production [GO_REF:0000024]
   directly negatively regulates (-) step 2 (CTPS1 protein asparagine deamidase activity) [GO_REF:0000024]
2. protein asparagine deamidase activity, enabled by CTPS1 [GO_REF:0000024]
   input: IRF3 [GO_REF:0000024]
   part of: negative regulation of type I interferon production [GO_REF:0000024]
   directly negatively regulates (-) step 3 (IRF3 DNA-binding transcription factor activity) [GO_REF:0000024]
3. DNA-binding transcription factor activity, enabled by IRF3 [PMID 36603579, PMID 8524823]
   occurs in: nucleus [PMID 10805757, PMID 36603579]
   part of: positive regulation of type I interferon production [PMID 36603579]

Gene products: CTPS1, GSK3B, IRF3